GCGR-RAMP1 complex
Homo sapiens, CORUM

Receptor activity-modulating proteins (RAMPs) are accessory molecules that form complexes with specific G protein-coupled receptors (GPCRs) and modulate their functions. RAMPs modulate both G protein dependent and independent signal transduction among the glucagon receptor family members in a receptor-specific manner (PMID: 35256936).

Functions: G-protein alpha-subunit binding; G protein-coupled receptor signaling pathway; cAMP-mediated signaling; arrestin family protein binding
Cell line: COS-7 cells; HEK293A cells
Purification: bioluminescence resonance energy transfer; immunostaining
Reference: PMID 35256936

Subunits (2):
- RAMP1 (receptor activity modifying protein 1): Receptor activity-modifying protein 1
- GCGR (glucagon receptor): Glucagon receptor
